Location and function of the six HSP70s in infected erythrocytes

Organism: Plasmodium falciparum 3D7
Source: Malaria Parasite Metabolic Pathways (MPMP)

Proteins in the map:
- PF3D7_0818900: PfHsp70-1
- PF3D7_0708800
- PF3D7_0917900: PfHsp70-2
- PF3D7_1344200: PfHsp70-y
- PF3D7_1134000: PfHsp70-3
- PF3D7_0831700: PfHsp70-x

Category: Biochemistry > Post-translational - Chaperones and protein structure modifications
